Glycerophosphoinositoltrisphosphates

SwissLipids class SLM:000477290.
Abbreviation: GPIP3
Synonyms: Glycerophosphoinositol trisphosphate
Parent class: Glycerophospholipids
SMILES: [empty]
ChEBI: CHEBI:83192
Subclasses: Phosphatidylinositol trisphosphate